Reaction: PMF (MNXM01) [side 1] + Tyrosyl-Cysteinyl-Glycine (MNXM744962) [side 1] = PMF (MNXM01) [side 2] + Tyrosyl-Cysteinyl-Glycine (MNXM744962) [side 2]
Mass and charge balanced. Transport between compartments.
Compounds:
- PMF (MNXM01; mnx:PMF), H, charge 1, SMILES [H+]
- Tyrosyl-Cysteinyl-Glycine (MNXM744962; biggM:tyrcysgly), C14H19N3O5S, charge 0, SMILES N[C@H](CC1=CC=C(O)C=C1)C(=O)N[C@@H](CS)C(=O)NCC(=O)O

The same reaction in each source database:
- BiGG: H+ [cytosol] + Tyrosyl-Cysteinyl-Glycine [cytosol] = H+ [extracellular] + Tyrosyl-Cysteinyl-Glycine [extracellular]
- VMH: h [extracellular] + Tyrosyl-Cysteinyl-Glycine [extracellular] => h [cytosol] + Tyrosyl-Cysteinyl-Glycine [cytosol]

Names: Transport of TyrCysGly, Extracellular

Source identifiers: BiGG TYRCYSGLYt, VMH TYRCYSGLYt
MetaNetX MNXR163139
